One subsystem of OptFlux repository model AraGEM, a genome-scale metabolic model of Arabidopsis thaliana: 2 reactions.

reaction | equation | compartment | EC | gene rule | PMID
TCM16 | CoA_c [cytosol] <=> CoA_m [mitochondrion] | several | - | - | -
TCX19 | CoA_c [cytosol] <=> CoA_x [peroxisome] | several | - | - | -

Subsystem: CoA